Target: AQP3
Organism: Homo sapiens
Identifier: Q92482
Protein name: Aquaporin-3

Regulation collected from pathway and interaction resources:
- Signalling regulators without a cited paper, each activates AQP3: NPPA [Wang]
- Signalling regulators without a cited paper, each inhibits AQP3: TNF [HuRI, Wang]
- AR (Androgen receptor) regulates transcription of AQP3 [HTRIdb; PMID 20610535]
- CREB1 (Cyclic AMP-responsive element-binding protein 1) induces transcription of AQP3 [ExTRI, GEREDB, NTNU.Curated, RegNetwork, TRED, TRRUST, DoRothEA confidence A; PMID 18495115]
- ESR2 (Estrogen receptor beta) induces transcription of AQP3 [HTRI, HTRIdb, DoRothEA confidence D; PMID 20034404]
- FOXA2 (Hepatocyte nuclear factor 3-beta) induces transcription of AQP3 [ExTRI, GEREDB, NTNU.Curated; PMID 17471492]
- MYC (Myc proto-oncogene protein) regulates transcription of AQP3 [HTRIdb; PMID 18414489]
- PPARA (Peroxisome proliferator-activated receptor alpha) induces transcription of AQP3 [SIGNOR; PMID 17150915]
- TP53 (Cellular tumor antigen p53) induces transcription of AQP3 [ExTRI, NTNU.Curated, TRRUST, DoRothEA confidence D; PMID 11231003]
- TP63 (Tumor protein 63) induces transcription of AQP3 [ExTRI, NTNU.Curated; PMID 18194839]
- TP73 (Tumor protein p73) induces transcription of AQP3 [ARACNe-GTEx, ExTRI, NTNU.Curated, TRRUST, DoRothEA confidence D; PMID 11231003]
- hsa-miR-874-3p targets the mRNA of AQP3 [miRTarBase, ncRDeathDB; PMID 23800944, 24462679]
- hsa-miR-185 targets the mRNA of AQP3 [miRTarBase; PMID 24070899]
- hsa-miR-551b-3p targets the mRNA of AQP3 [miRTarBase; PMID 37000315]
- hsa-miR-874-5p targets the mRNA of AQP3 [ncRDeathDB; PMID 23800944]

Intercellular roles and location: intracellular, ion channel, peripheral, plasma membrane, receptor, transmembrane, transporter